MIR30E: innate immunity interactions
Curated in InnateDB. Organism: Homo sapiens.

- EGR1 interacts with MIR30E (physical association; MIR30E dna). chromatin immunoprecipitation assay, lymphocyte, chronic myeloid leukemia cell line, PMID 20811575
- SMAD2 interacts with MIR30E (transcriptional regulation; SMAD2 rna). enzymatic study, anaplastic thyroid cancer cell, PMID 20498632
- ZEB2 interacts with MIR30E (transcriptional regulation; ZEB2 rna). enzymatic study, anaplastic thyroid cancer cell, PMID 20498632